A compound

Properties:
  Formula: C12H15NO7
  Exact mass: 285.0849
  Mol weight: 285.25

Classification:
  Phytochemical compounds > Alkaloids > Alkaloids derived from lysine > Piperidine alkaloids

The compound described above: Buchananine
KEGG compound C10134

Cross-references:
  CAS: 70802-12-9
  PubChem: 12320
  ChEBI: 3202
  KNApSAcK: C00002025
  NIKKAJI: J18.632E
